Phosphatidylinositol 4,5-Diphosphate
Homo sapiens, Comparative Toxicogenomics Database, MeSH D019269

Phosphatidylinositol 4,5-Diphosphate results in increased activity of protein:
- PIK3CA, PIK3R1 (PMID 19036708)
- CFTR (PMID 14710196)

Phosphatidylinositol 4,5-Diphosphate binds to protein:
- COMMD1 (PMID 18940794)

Interactions in context:
- [Phenylephrine binds to and results in increased activity of ADRA1A protein] which affects the abundance of Phosphatidylinositol 4,5-Diphosphate (PMID 19419905)
- ARF6 protein affects the abundance of Phosphatidylinositol 4,5-Diphosphate (PMID 16280360)
- [Phosphatidylinositol 4,5-Diphosphate co-treated with Adenosine Triphosphate] results in increased activity of CFTR protein (PMID 14710196)
- [Phosphatidylinositol 4,5-Diphosphate binds to COMMD1 protein] results in increased stability of and affects the localization of [COMMD1 protein binds to COMMD1 protein] (PMID 18940794)
- F2 protein results in increased abundance of Phosphatidylinositol 4,5-Diphosphate (PMID 16051184)
- Resveratrol inhibits the reaction [F2 protein results in increased abundance of Phosphatidylinositol 4,5-Diphosphate] (PMID 16051184)
- Phosphatidylinositol 4,5-Diphosphate inhibits the reaction [F2RL1 protein promotes the reaction [allyl isothiocyanate results in increased activity of TRPA1 protein]] (PMID 17571167)
- Phosphatidylinositol 4,5-Diphosphate affects the reaction [Adenosine Triphosphate results in increased secretion of GH1 protein] (PMID 12471042)
- OCRL protein mutant form results in decreased hydrolysis of and results in increased abundance of Phosphatidylinositol 4,5-Diphosphate (PMID 9430698)
- OCRL protein results in increased hydrolysis of Phosphatidylinositol 4,5-Diphosphate (PMID 9430698)
- Phosphatidylinositol 4,5-Diphosphate inhibits the reaction [[PIK3CA protein co-treated with PIK3R1 protein] results in increased phosphorylation of [PIK3CA protein co-treated with PIK3R1 protein]] (PMID 19036708)
- capsazepine inhibits the reaction [Phosphatidylinositol 4,5-Diphosphate affects the reaction [Capsaicin results in increased activity of TRPV1 protein]] (PMID 15363968)
- Phosphatidylinositol 4,5-Diphosphate affects the reaction [Capsaicin results in increased activity of TRPV1 protein] (PMID 15363968)
